A lipid-related gene of Arabidopsis thaliana (LIPID MAPS Proteome Database).

EC Number: 6.2.1.3
Catalytic Activity: ATP + a long-chain fatty acid + CoA = AMP + diphosphate + an acyl-CoA. {ECO:0000269 PubMed:12177484}.
Cofactor: Name=Mg(2+); Xref=ChEBI:CHEBI:18420; Evidence={ECO:0000250};
Function: Activation of long-chain fatty acids for both synthesis of cellular lipids, and degradation via beta-oxidation. Preferentially uses palmitate, palmitoleate, oleate and linoleate.
Pathway: Lipid metabolism; fatty acid metabolism.
Similarity: Belongs to the ATP-dependent AMP-binding enzyme family. {ECO:0000305}.
KEGG pathways: Fatty acid biosynthesis; Fatty acid degradation; Peroxisome
GO function: ATP binding (IEA); long-chain fatty acid-CoA ligase activity (IDA)
GO process: fatty acid metabolic process (TAS)
GO component: endoplasmic reticulum (IDA)
Domains: AMP-binding, conserved site; AMP-dependent synthetase/ligase

This is LACS3, long-chain acyl-CoA synthetase (Arabidopsis thaliana).